Pathway: polypeptide chain elongation
Organism: Nematostella vectensis (Starlet sea anemone)

Class: Protein biosynthesis

Member: Elongation factor G, mitochondrial, gene v1g236547, UniProt A7RR04
  Location: Mitochondrion
  Function: Mitochondrial GTPase that catalyzes the GTP-dependent ribosomal translocation step during translation elongation. During this step, the ribosome changes from the pre-translocational (PRE) to the post-translocational (POST) state as the newly formed A-site-bound peptidyl-tRNA and P-site-bound deacylated tRNA move to the P and E sites, respectively. Catalyzes the coordinated movement of the two tRNA molecules, the mRNA and conformational changes in the ribosome.
  Evidence for the pathway: by sequence model
